MNXR151028: bursehernin 5'-monooxygenase

Reaction: (-)-bursehernin (MNXM148982) + a reduced flavin (MNXM728238) + O2 (MNXM735438) = (-)-5'-demethylyatein (MNXM162440) + an oxidized flavin (MNXM729100) + H2O (WATER)
Not balanced or not checked.
EC numbers: 1.14.14.131 (bursehernin 5'-monooxygenase)

The same reaction in each source database:
- MetaCyc RXN-17347: (-)-bursehernin + dioxygen + a reduced [NADPH-hemoprotein reductase] => (-)-5'-demethylyatein + H2O + an oxidized [NADPH-hemoprotein reductase]
